Curated chemical-gene interactions, Comparative Toxicogenomics Database
Organism: Poecilia reticulata

The compound results in increased activity of protein:
- MAO (PMID 18767136)

Compound: Nickel (MeSH D009532)
